OR52J3 (olfactory receptor, family 52, subfamily J, member 3)
Signalling relations curated in SPIKE. Organism: Homo sapiens.

Member of: Olfactory receptors-F52 (family)